hexyl cinnamic aldehyde
Mus musculus, Comparative Toxicogenomics Database, MeSH C080043

Hexyl cinnamic aldehyde affects the expression of mRNA:
- Aicda, Akr1c18, Ccna2, Ccnb1, Ccne2, Ccr4, Cd160, Cd207, Cd5l, Cd83, Cdc20, Cdc25c, Cdk1, Cphx1, Ctla4, E2f1, Fabp7, Fxyd4, Gzmb, Il12b, Il21, Il2ra, Il4, Itgav, Mcpt8, Mki67, Mmp10, Nts, Thbs1, Thbs4, Timd2, Trpm6 (PMID 22302311)

Hexyl cinnamic aldehyde results in increased expression of protein:
- Cxcl2, Il1a (PMID 23178550)
- Il2, Il4ra (PMID 22381623)
- Il17a (PMID 28826779)

Hexyl cinnamic aldehyde results in increased secretion of protein:
- Ccl2, Ifng, Il2, Il6 (PMID 22245253)

Hexyl cinnamic aldehyde results in increased expression of mRNA:
- Cxcl1, Cxcl2, Il17a, Tnf (PMID 28826779)

Hexyl cinnamic aldehyde results in decreased expression of protein:
- Cxcl2 (PMID 23178550)

Effects on cell and tissue processes:
- hexyl cinnamic aldehyde results in increased leukocyte migration involved in inflammatory response, in Ear Auricle, Dermis (PMID 28826779)
- hexyl cinnamic aldehyde results in increased positive regulation of cell population proliferation, in Lymph Nodes (PMID 28826779)
- hexyl cinnamic aldehyde results in increased positive regulation of neutrophil extravasation, in Ear Auricle, Epidermis (PMID 28826779)
- hexyl cinnamic aldehyde results in increased skin epidermis development, in Ear Auricle, Epidermis (PMID 28826779)
